16alpha, 17-epoxy GA12 (cpd23368) in ModelSEED biochemistry

formula C20H26O5, charge -2, mass 348.0; SMILES C[C@@]12CCC[C@@](C)(C(=O)[O-])[C@H]1[C@H](C(=O)[O-])[C@@]13C[C@@H](CC[C@@H]21)C1(CO1)C3; InChIKey HURSLIFUDKOZCY-RBRRFQSQSA-L

Synonyms: 16alpha, 17-epoxy gibberellin A12

MetaCyc CPD-12353

Formed in:
- O2 + H+ + Gibberellin A12 + NADH-P-OR-NOP <=> H2O + 16alpha, 17-epoxy GA12 + NAD-P-OR-NOP (rxn21760, EC 1.14.-.-)
- NADPH + O2 + H+ + Gibberellin A12 => H2O + NADP + 16alpha, 17-epoxy GA12 (rxn37067, EC 1.14.-.-)
- NADH + O2 + H+ + Gibberellin A12 => H2O + NAD + 16alpha, 17-epoxy GA12 (rxn37068, EC 1.14.-.-)
- O2 + Gibberellin A12 + Reduced flavin <=> H2O + H+ + Flavin + 16alpha, 17-epoxy GA12 (rxn41423)
Consumed in:
- H2O + 16alpha, 17-epoxy GA12 <=> 16, 17-dihydro-16alpha, 17-dihydroxy GA12 (rxn21775)